MNXR172038: reaction in the MetaNetX namespace

Reaction: alpha-D-glucose 6-phosphate (MNXM1105855) + ATP (MNXM3) = ADP (MNXM40333) + Glycogen (MNXM738131)
Not balanced or not checked.

The same reaction in each source database:
- SABIO-RK 14133: alpha-D-Glucose 6-phosphate + ATP = ADP + Glycogen
